Regulon: RhaR regulon
Organism: Bacillus licheniformis DSM 13
Source: RegPrecise 3
Regulator type: Transcription factor
Regulation mode: repressor
Size: 5 genes in 1 operons
Method: comparative genomics reconstruction; positions are relative to the first gene's start codon
Biological process: Rhamnose utilization
Effector: Rhamnulose-1-phosphate
Regulator family: DeoR
Regulator locus tag: BLi03557
Regulog: RhaR - Bacillales

Regulated operons:
Operon rhaEW-rhaM2-rhaI-rhaB-rhaR
  Site: CAAAAATAAACAAACAAAA at -33 (score 4.6)
  rhaEW (BLi03561): Rhamnulose-1-phosphate aldolase (EC 4.1.2.19) / lactaldehyde dehydrogenase (EC 1.2.1.22)
  rhaM2 (BLi03560): L-rhamnose mutarotase, alternative
  rhaI (BLi03559): Alternative L-rhamnose isomerase RhaI (EC 5.3.1.14)
  rhaB (BLi03558): Rhamnulokinase (EC 2.7.1.5)
  rhaR (BLi03557): Transcriptional regulator of rhamnose utilization, DeoR family
